Zdhhc18, zinc finger, DHHC-type containing 18 (Rattus norvegicus)
============================================================

Lipid-related gene in the LIPID MAPS Proteome Database (LMP013481). Gene ID 362613. UniProt Q2TGJ1.

Alternate names: palmitoyltransferase ZDHHC18; DHHC-18; zinc finger, DHHC domain containing 18; zinc finger DHHC domain-containing protein 18; membrane-associated DHHC18 zinc finger protein;
Map Location: 5q36
EC Number: 2.3.1.225
Catalytic Activity: Palmitoyl-CoA + [protein]-L-cysteine = [protein]-S-palmitoyl-L-cysteine + CoA.
Function: Has palmitoyltransferase activity towards HRAS and LCK
Similarity: Belongs to the DHHC palmitoyltransferase family. ERF2/ZDHHC9 subfamily
Similarity: Contains 1 DHHC-type zinc finger
Subcellular Location: Membrane ; Multi-pass membrane protein .
GO function: protein-cysteine S-palmitoyltransferase activity (IEA); zinc ion binding (IEA)
GO component: integral component of membrane (IEA)
Domains: Zinc finger, DHHC-type, palmitoyltransferase